Curated chemical-gene interactions, Comparative Toxicogenomics Database (part 24 of 37)
Organism: Rattus norvegicus

- [the compound co-treated with Estradiol] results in increased expression of RAB27B mRNA (PMID 26496021)
- [the compound co-treated with Testosterone] results in increased expression of RAB27B mRNA (PMID 26496021)
- [the compound co-treated with bisphenol F co-treated with bisphenol S] results in decreased expression of RAB28 mRNA (PMID 36041667)
- [the compound co-treated with Estradiol] results in decreased expression of RAB34 mRNA (PMID 26496021)
- [the compound co-treated with bisphenol F co-treated with bisphenol S] results in increased expression of RAB36 mRNA (PMID 36041667)
- [the compound co-treated with tributyltin] results in decreased expression of RAB37 mRNA (PMID 31129395)
- [the compound co-treated with Estradiol] results in decreased expression of RAB40C mRNA (PMID 26496021)
- [the compound co-treated with bisphenol F co-treated with bisphenol S] results in increased expression of RAB4A mRNA (PMID 36041667)
- [the compound co-treated with Estradiol] results in decreased expression of RAB4A mRNA (PMID 26496021)
- [the compound co-treated with Genistein] results in increased methylation of RAB4A gene (PMID 28505145)
- [the compound co-treated with bisphenol F co-treated with bisphenol S] results in decreased expression of RAB5C mRNA (PMID 36041667)
- [the compound co-treated with Estradiol] results in increased expression of RAB8B mRNA (PMID 26496021)
- [the compound co-treated with bisphenol F co-treated with bisphenol S] results in increased expression of RAB9A mRNA (PMID 36041667)
- [the compound co-treated with bisphenol F co-treated with bisphenol S] results in increased expression of RABEPK mRNA (PMID 36041667)
- [the compound co-treated with Estradiol] results in decreased expression of RABL6 mRNA (PMID 26496021)
- Dizocilpine Maleate inhibits the reaction [the compound results in increased expression of RAC1 protein] (PMID 24231043)
- U 0126 inhibits the reaction [the compound results in increased expression of RAC1 protein] (PMID 24231043)
- [the compound co-treated with Estradiol] results in decreased expression of RACK1 mRNA (PMID 26496021)
- [the compound co-treated with Testosterone] results in increased expression of RAD9B mRNA (PMID 26496021)
- [the compound co-treated with bisphenol F co-treated with bisphenol S] results in decreased expression of RALGDS mRNA (PMID 36041667)
- [the compound co-treated with Estradiol] results in increased expression of RAMP2 mRNA (PMID 26496021)
- [the compound co-treated with Testosterone] results in increased expression of RANBP1 mRNA (PMID 26496021)
- [the compound co-treated with Diethylhexyl Phthalate co-treated with Dibutyl Phthalate] affects the methylation of RANBP3L promoter (PMID 23359474)
- [the compound co-treated with bisphenol F co-treated with bisphenol S] results in decreased expression of RAP1GAP mRNA (PMID 36041667)
- [the compound co-treated with bisphenol F co-treated with bisphenol S] results in increased expression of RAPGEFL1 mRNA (PMID 36041667)
- [the compound co-treated with bisphenol F co-treated with bisphenol S] results in increased expression of RARRES2 mRNA (PMID 36041667)
- [the compound co-treated with tributyltin] results in increased expression of RASAL2 mRNA (PMID 31129395)
- [the compound co-treated with bisphenol F co-treated with bisphenol S] results in decreased expression of RASD1 mRNA (PMID 36041667)
- [the compound co-treated with Estradiol] results in increased expression of RASD1 mRNA (PMID 26496021)
- [the compound co-treated with tributyltin] results in increased expression of RASD1 mRNA (PMID 31129395)
- [the compound co-treated with bisphenol F co-treated with bisphenol S] results in increased expression of RASD2 mRNA (PMID 36041667)
- [the compound co-treated with Estradiol] results in increased expression of RASEF mRNA (PMID 26496021)
- [the compound co-treated with tributyltin] results in increased expression of RASGRP1 mRNA (PMID 31129395)
- [the compound co-treated with bisphenol F co-treated with bisphenol S] results in decreased expression of RASSF6 mRNA (PMID 36041667)
- [the compound co-treated with bisphenol F co-treated with bisphenol S] results in decreased expression of RBBP7 mRNA (PMID 36041667)
- [the compound co-treated with Genistein] results in increased methylation of RBFOX2 gene (PMID 28505145)
- [the compound co-treated with Testosterone] results in decreased expression of RBFOX3 mRNA (PMID 26496021)
- [the compound co-treated with Genistein] results in increased methylation of RBL1 gene (PMID 28505145)
- [the compound co-treated with bisphenol F co-treated with bisphenol S] results in decreased expression of RBM20 mRNA (PMID 36041667)
- [the compound co-treated with Genistein] results in decreased methylation of RBM22 gene (PMID 28505145)
- [the compound co-treated with Testosterone] results in decreased expression of RBM3 mRNA (PMID 26496021)
- [the compound co-treated with Estradiol] results in decreased expression of RBM34 mRNA (PMID 26496021)
- [the compound co-treated with bisphenol F co-treated with bisphenol S] results in increased expression of RBM39 mRNA (PMID 36041667)
- [the compound co-treated with bisphenol F co-treated with bisphenol S] results in increased expression of RBM48 mRNA (PMID 36041667)
- [the compound co-treated with bisphenol F co-treated with bisphenol S] results in increased expression of RBMS1 mRNA (PMID 36041667)
- [the compound co-treated with bisphenol F co-treated with bisphenol S] results in decreased expression of RBMXL1B mRNA (PMID 36041667)
- [the compound co-treated with Estradiol] results in decreased expression of RBP1 mRNA (PMID 26496021)
- [the compound co-treated with bisphenol F co-treated with bisphenol S] results in increased expression of RBP4 mRNA (PMID 36041667)
- [the compound co-treated with Estradiol] results in increased expression of RBP7 mRNA (PMID 26496021)
- [the compound co-treated with bisphenol F co-treated with bisphenol S] results in increased expression of RBX1 mRNA (PMID 36041667)
- [the compound co-treated with Genistein] results in increased methylation of RCAN2 gene (PMID 28505145)
- [the compound co-treated with bisphenol F co-treated with bisphenol S] results in decreased expression of RCC1L mRNA (PMID 36041667)
- [the compound co-treated with Estradiol] results in decreased expression of RCC2 mRNA (PMID 26496021)
- [the compound co-treated with Genistein] results in increased methylation of RCVRN gene (PMID 28505145)
- [the compound co-treated with bisphenol F co-treated with bisphenol S] results in decreased expression of RDM1 mRNA (PMID 36041667)
- [the compound co-treated with bisphenol F co-treated with bisphenol S] results in decreased expression of RDX mRNA (PMID 36041667)
- [the compound co-treated with Estradiol] results in decreased expression of RDX mRNA (PMID 26496021)
- [the compound co-treated with bisphenol F co-treated with bisphenol S] results in decreased expression of REC114 mRNA (PMID 36041667)
- the compound promotes the reaction [Fructose results in increased expression of RELA protein] (PMID 31661889)
- Fructose promotes the reaction [the compound results in increased expression of RELA protein] (PMID 31661889)
- [the compound co-treated with enzacamene co-treated with octylmethoxycinnamate co-treated with butylparaben co-treated with Androgen Antagonists co-treated with Acetaminophen] results in decreased expression of RELN mRNA (PMID 25607892)
- Curcumin inhibits the reaction [the compound results in decreased expression of RELN mRNA] (PMID 25963729)
- [the compound co-treated with Genistein] results in increased methylation of REN gene (PMID 28505145)
- [the compound co-treated with bisphenol F co-treated with bisphenol S] results in increased expression of RENBP mRNA (PMID 36041667)
- [the compound co-treated with bisphenol F co-treated with bisphenol S] results in increased expression of REPS1 mRNA (PMID 36041667)
- [the compound co-treated with Estradiol] results in decreased expression of RERG mRNA (PMID 26496021)
- [the compound co-treated with Estradiol] results in increased expression of RETNLG mRNA (PMID 26496021)
- [the compound co-treated with Estradiol] results in increased expression of RETREG1 mRNA (PMID 26496021)
- [the compound co-treated with Testosterone] results in increased expression of RETSAT mRNA (PMID 26496021)
- [the compound co-treated with bisphenol F co-treated with bisphenol S] results in decreased expression of REX1BD mRNA (PMID 36041667)
- [the compound co-treated with bisphenol F co-treated with bisphenol S] results in decreased expression of REXO1 mRNA (PMID 36041667)
- [the compound co-treated with bisphenol F co-treated with bisphenol S] results in increased expression of RFK mRNA (PMID 36041667)
- [the compound co-treated with bisphenol F co-treated with bisphenol S] results in decreased expression of RFTN1 mRNA (PMID 36041667)
- [the compound co-treated with Testosterone] results in increased expression of RFX4 mRNA (PMID 26496021)
- [the compound co-treated with tributyltin] results in increased expression of RFX8 mRNA (PMID 31129395)
- [the compound co-treated with Genistein] results in increased methylation of RGD1309362 gene (PMID 28505145)
- [the compound co-treated with Estradiol] results in increased expression of RGD1559575 mRNA (PMID 26496021)
- [the compound co-treated with Testosterone] results in decreased expression of RGD1563285 mRNA (PMID 26496021)
- [the compound co-treated with Estradiol] results in increased expression of RGD1564480 mRNA (PMID 26496021)
- [the compound co-treated with bisphenol F co-treated with bisphenol S] results in decreased expression of RGL2 mRNA (PMID 36041667)
- [the compound co-treated with bisphenol F co-treated with bisphenol S] results in decreased expression of RGL3 mRNA (PMID 36041667)
- [the compound co-treated with bisphenol F co-treated with bisphenol S] results in increased expression of RGP1 mRNA (PMID 36041667)
- [the compound co-treated with bisphenol F co-treated with bisphenol S] results in decreased expression of RGS14 mRNA (PMID 36041667)
- [the compound co-treated with tributyltin] results in increased expression of RGS3 mRNA (PMID 31129395)
- [the compound co-treated with bisphenol F co-treated with bisphenol S] results in decreased expression of RGS4 mRNA (PMID 36041667)
- [the compound co-treated with Estradiol] results in decreased expression of RGSL1 mRNA (PMID 26496021)
- [the compound co-treated with Testosterone] results in increased expression of RGSL1 mRNA (PMID 26496021)
- [the compound co-treated with Estradiol] results in decreased expression of RGSL2H mRNA (PMID 26496021)
- [the compound co-treated with Testosterone] results in increased expression of RGSL2H mRNA (PMID 26496021)
- [the compound co-treated with bisphenol F co-treated with bisphenol S] results in decreased expression of RHBDL1 mRNA (PMID 36041667)
- Dizocilpine Maleate inhibits the reaction [the compound results in decreased expression of RHOA protein] (PMID 24231043)
- U 0126 inhibits the reaction [the compound results in decreased expression of RHOA protein] (PMID 24231043)
- [the compound co-treated with bisphenol F co-treated with bisphenol S] results in decreased expression of RHOV mRNA (PMID 36041667)
- [the compound co-treated with bisphenol F co-treated with bisphenol S] results in decreased expression of RHPN2 mRNA (PMID 36041667)
- [the compound co-treated with tributyltin] results in decreased expression of RIC3 mRNA (PMID 31129395)
- [the compound co-treated with Testosterone] results in increased expression of RIDA mRNA (PMID 26496021)
- [the compound co-treated with bisphenol F co-treated with bisphenol S] results in decreased expression of RING1 mRNA (PMID 36041667)
- [the compound co-treated with bisphenol F co-treated with bisphenol S] results in decreased expression of RINL mRNA (PMID 36041667)
- [the compound co-treated with Estradiol] results in decreased expression of RLIG1 mRNA (PMID 26496021)
- [the compound co-treated with tributyltin] results in increased expression of RLN1 mRNA (PMID 31129395)
- [the compound co-treated with bisphenol F co-treated with bisphenol S] results in increased expression of RMC1 mRNA (PMID 36041667)
- [the compound co-treated with Testosterone] results in increased expression of RMRP mRNA (PMID 26496021)
- [the compound co-treated with Estradiol] results in increased expression of RNASE1L1 mRNA (PMID 26496021)
- [the compound co-treated with Diethylhexyl Phthalate co-treated with Dibutyl Phthalate] affects the methylation of RNASEK promoter (PMID 23359474)
- [the compound co-treated with bisphenol F co-treated with bisphenol S] results in decreased expression of RND1 mRNA (PMID 36041667)
- [the compound co-treated with bisphenol F co-treated with bisphenol S] results in increased expression of RND2 mRNA (PMID 36041667)
- [the compound co-treated with Testosterone] results in decreased expression of RNF11 mRNA (PMID 26496021)
- [the compound co-treated with tributyltin] results in increased expression of RNF115 mRNA (PMID 31129395)
- [the compound co-treated with Genistein] results in decreased methylation of RNF125 gene (PMID 28505145)
- [the compound co-treated with bisphenol F co-treated with bisphenol S] results in decreased expression of RNF126 mRNA (PMID 36041667)
- [the compound co-treated with bisphenol F co-treated with bisphenol S] results in increased expression of RNF130 mRNA (PMID 36041667)
- [the compound co-treated with Genistein] results in decreased methylation of RNF138 gene (PMID 28505145)
- [the compound co-treated with bisphenol F co-treated with bisphenol S] results in decreased expression of RNF145 mRNA (PMID 36041667)
- [the compound co-treated with Estradiol] results in decreased expression of RNF148 mRNA (PMID 26496021)
- [the compound co-treated with Estradiol] results in decreased expression of RNF149 mRNA (PMID 26496021)
- [the compound co-treated with Testosterone] results in increased expression of RNF149 mRNA (PMID 26496021)
- [the compound co-treated with Estradiol] results in decreased expression of RNF149L1 mRNA (PMID 26496021)
- [the compound co-treated with Genistein] results in decreased methylation of RNF150 gene (PMID 28505145)
- [the compound co-treated with bisphenol F co-treated with bisphenol S] results in increased expression of RNF152 mRNA (PMID 36041667)
- [the compound co-treated with Testosterone] results in decreased expression of RNF152 mRNA (PMID 26496021)
- [the compound co-treated with Estradiol] results in increased expression of RNF186 mRNA (PMID 26496021)
- [the compound co-treated with bisphenol F co-treated with bisphenol S] results in increased expression of RNF19B mRNA (PMID 36041667)
- [the compound co-treated with tributyltin] results in increased expression of RNF20 mRNA (PMID 31129395)
- [the compound co-treated with bisphenol F co-treated with bisphenol S] results in increased expression of RNF208 mRNA (PMID 36041667)
- [the compound co-treated with Estradiol] results in increased expression of RNF208 mRNA (PMID 26496021)
- [the compound co-treated with bisphenol F co-treated with bisphenol S] results in decreased expression of RNF220 mRNA (PMID 36041667)
- [the compound co-treated with bisphenol F co-treated with bisphenol S] results in decreased expression of RNF25 mRNA (PMID 36041667)
- [the compound co-treated with tributyltin] results in increased expression of RNF39 mRNA (PMID 31129395)
- [the compound co-treated with bisphenol F co-treated with bisphenol S] results in increased expression of RNF8 mRNA (PMID 36041667)
- [the compound co-treated with Genistein] results in decreased methylation of RNF8 gene (PMID 28505145)
- [the compound co-treated with enzacamene co-treated with octylmethoxycinnamate co-treated with butylparaben co-treated with Androgen Antagonists co-treated with Acetaminophen] results in decreased expression of ROBO1 mRNA (PMID 25607892)
- [the compound co-treated with Testosterone] results in decreased expression of ROBO3 mRNA (PMID 26496021)
- [the compound co-treated with Genistein] results in increased methylation of ROBO4 gene (PMID 28505145)
- [the compound co-treated with bisphenol F co-treated with bisphenol S] results in decreased expression of ROMO1 mRNA (PMID 36041667)
- [the compound co-treated with Estradiol] results in decreased expression of RORA mRNA (PMID 26496021)
- [the compound co-treated with Genistein] results in increased methylation of ROS1 gene (PMID 28505145)
- [the compound co-treated with Estradiol] results in decreased expression of RPA3 mRNA (PMID 26496021)
- [the compound co-treated with bisphenol F co-treated with bisphenol S] results in increased expression of RPAIN mRNA (PMID 36041667)
- [the compound co-treated with Estradiol] results in increased expression of RPE65 mRNA (PMID 26496021)
- [the compound co-treated with bisphenol F co-treated with bisphenol S] results in decreased expression of RPH3A mRNA (PMID 36041667)
- [the compound co-treated with bisphenol F co-treated with bisphenol S] results in increased expression of RPL10 mRNA (PMID 36041667)
- [the compound co-treated with bisphenol F co-treated with bisphenol S] results in increased expression of RPL10A mRNA (PMID 36041667)
- [the compound co-treated with Estradiol] results in decreased expression of RPL11 mRNA (PMID 26496021)
- [the compound co-treated with bisphenol F co-treated with bisphenol S] results in increased expression of RPL12 mRNA (PMID 36041667)
- [the compound co-treated with Genistein] results in increased methylation of RPL13 gene (PMID 28505145)
- [the compound co-treated with bisphenol F co-treated with bisphenol S] results in decreased expression of RPL14 mRNA (PMID 36041667)
- [the compound co-treated with Estradiol] results in decreased expression of RPL14 mRNA (PMID 26496021)
- [the compound co-treated with bisphenol F co-treated with bisphenol S] results in increased expression of RPL15 mRNA (PMID 36041667)
- [the compound co-treated with Estradiol] results in decreased expression of RPL18 mRNA (PMID 26496021)
- [the compound co-treated with Testosterone] results in increased expression of RPL18 mRNA (PMID 26496021)
- [the compound co-treated with bisphenol F co-treated with bisphenol S] results in increased expression of RPL18A mRNA (PMID 36041667)
- [the compound co-treated with Testosterone] results in increased expression of RPL18AL1 mRNA (PMID 26496021)
- [the compound co-treated with Genistein] results in increased methylation of RPL19 gene (PMID 28505145)
- [the compound co-treated with bisphenol F co-treated with bisphenol S] results in increased expression of RPL21 mRNA (PMID 36041667)
- [the compound co-treated with Testosterone] results in increased expression of RPL22L1 mRNA (PMID 26496021)
- [the compound co-treated with Estradiol] results in decreased expression of RPL23 mRNA (PMID 26496021)
- [the compound co-treated with Estradiol] results in decreased expression of RPL27 mRNA (PMID 26496021)
- [the compound co-treated with Estradiol] results in increased expression of RPL27AL2 mRNA (PMID 26496021)
- [the compound co-treated with Testosterone] results in increased expression of RPL27AL2 mRNA (PMID 26496021)
- [the compound co-treated with Estradiol] results in decreased expression of RPL27L7 mRNA (PMID 26496021)
- [the compound co-treated with Testosterone] results in increased expression of RPL28L2 mRNA (PMID 26496021)
- [the compound co-treated with bisphenol F co-treated with bisphenol S] results in decreased expression of RPL3 mRNA (PMID 36041667)
- [the compound co-treated with bisphenol F co-treated with bisphenol S] results in decreased expression of RPL31 mRNA (PMID 36041667)
- [the compound co-treated with Testosterone] results in increased expression of RPL31L9 mRNA (PMID 26496021)
- [the compound co-treated with bisphenol F co-treated with bisphenol S] results in decreased expression of RPL32 mRNA (PMID 36041667)
- [the compound co-treated with bisphenol F co-treated with bisphenol S] results in increased expression of RPL34 mRNA (PMID 36041667)
- [the compound co-treated with Diethylhexyl Phthalate co-treated with Dibutyl Phthalate] affects the methylation of RPL36 promoter (PMID 23359474)
- [the compound co-treated with bisphenol F co-treated with bisphenol S] results in decreased expression of RPL36A mRNA (PMID 36041667)
- [the compound co-treated with Estradiol] results in decreased expression of RPL36AL mRNA (PMID 26496021)
- [the compound co-treated with bisphenol F co-treated with bisphenol S] results in decreased expression of RPL37L1 mRNA (PMID 36041667)
- [the compound co-treated with bisphenol F co-treated with bisphenol S] results in increased expression of RPL37-PS5 mRNA (PMID 36041667)
- [the compound co-treated with bisphenol F co-treated with bisphenol S] results in decreased expression of RPL5 mRNA (PMID 36041667)
- [the compound co-treated with Estradiol] results in decreased expression of RPL7 mRNA (PMID 26496021)
- [the compound co-treated with bisphenol F co-treated with bisphenol S] results in decreased expression of RPL8-PS7 mRNA (PMID 36041667)
- [the compound co-treated with bisphenol F co-treated with bisphenol S] results in decreased expression of RPL9 mRNA (PMID 36041667)
- [the compound co-treated with bisphenol F co-treated with bisphenol S] results in decreased expression of RPLP1 mRNA (PMID 36041667)
- [the compound co-treated with Estradiol] results in decreased expression of RPLP2 mRNA (PMID 26496021)
- [the compound co-treated with bisphenol F co-treated with bisphenol S] results in increased expression of RPN1 mRNA (PMID 36041667)
- [the compound co-treated with bisphenol F co-treated with bisphenol S] results in increased expression of RPN2 mRNA (PMID 36041667)
- [the compound co-treated with Genistein] results in increased methylation of RPN2 gene (PMID 28505145)
- [the compound co-treated with bisphenol F co-treated with bisphenol S] results in decreased expression of RPP14 mRNA (PMID 36041667)
- [the compound co-treated with bisphenol F co-treated with bisphenol S] results in decreased expression of RPRML mRNA (PMID 36041667)
- [the compound co-treated with Genistein] results in increased methylation of RPRML gene (PMID 28505145)
- [the compound co-treated with bisphenol F co-treated with bisphenol S] results in decreased expression of RPS12 mRNA (PMID 36041667)
- [the compound co-treated with Estradiol] results in decreased expression of RPS15 mRNA (PMID 26496021)
- [the compound co-treated with bisphenol F co-treated with bisphenol S] results in increased expression of RPS15A mRNA (PMID 36041667)
- [the compound co-treated with Estradiol] results in decreased expression of RPS16 mRNA (PMID 26496021)
- [the compound co-treated with bisphenol F co-treated with bisphenol S] results in decreased expression of RPS19 mRNA (PMID 36041667)
- [the compound co-treated with bisphenol F co-treated with bisphenol S] results in decreased expression of RPS20-PS10 mRNA (PMID 36041667)
- [the compound co-treated with bisphenol F co-treated with bisphenol S] results in increased expression of RPS23 mRNA (PMID 36041667)
- [the compound co-treated with bisphenol F co-treated with bisphenol S] results in decreased expression of RPS24 mRNA (PMID 36041667)
- [the compound co-treated with bisphenol F co-treated with bisphenol S] results in increased expression of RPS25 mRNA (PMID 36041667)
- [the compound co-treated with Testosterone] results in decreased expression of RPS25-PS10 mRNA (PMID 26496021)
- [the compound co-treated with Testosterone] results in increased expression of RPS27 mRNA (PMID 26496021)
- [the compound co-treated with bisphenol F co-treated with bisphenol S] results in decreased expression of RPS28 mRNA (PMID 36041667)
- [the compound co-treated with bisphenol F co-treated with bisphenol S] results in decreased expression of RPS29 mRNA (PMID 36041667)
- [the compound co-treated with bisphenol F co-treated with bisphenol S] results in increased expression of RPS3 mRNA (PMID 36041667)
- [the compound co-treated with bisphenol F co-treated with bisphenol S] results in increased expression of RPS3A mRNA (PMID 36041667)
- [the compound co-treated with bisphenol F co-treated with bisphenol S] results in decreased expression of RPS6 mRNA (PMID 36041667)
- [the compound co-treated with tributyltin] results in decreased expression of RPS6KA3 mRNA (PMID 31129395)
- [the compound co-treated with bisphenol F co-treated with bisphenol S] results in increased expression of RPS6KA4 mRNA (PMID 36041667)
- [the compound co-treated with Estradiol] results in increased expression of RPS6KA6 mRNA (PMID 26496021)
- [the compound co-treated with bisphenol F co-treated with bisphenol S] results in decreased expression of RPS8 mRNA (PMID 36041667)
- [the compound co-treated with Genistein] results in decreased methylation of RPS9 gene (PMID 28505145)
- [the compound co-treated with Estradiol] results in decreased expression of RPSA mRNA (PMID 26496021)
- [the compound co-treated with bisphenol F co-treated with bisphenol S] results in increased expression of RRAD mRNA (PMID 36041667)
- [the compound co-treated with Estradiol] results in decreased expression of RRAGD mRNA (PMID 26496021)
- [the compound co-treated with tributyltin] results in increased expression of RRM1 mRNA (PMID 31129395)
- [the compound co-treated with tributyltin] results in decreased expression of RRP12 mRNA (PMID 31129395)
- [the compound co-treated with bisphenol F co-treated with bisphenol S] results in increased expression of RRP36 mRNA (PMID 36041667)
- [the compound co-treated with bisphenol F co-treated with bisphenol S] results in decreased expression of RSBN1 mRNA (PMID 36041667)
- [the compound co-treated with tributyltin] results in increased expression of RSF1 mRNA (PMID 31129395)
- [the compound co-treated with Estradiol] results in decreased expression of RSL24D1 mRNA (PMID 26496021)
- [the compound co-treated with Estradiol] results in increased expression of RSPH1 mRNA (PMID 26496021)
- [the compound co-treated with tributyltin] results in increased expression of RSRC1 mRNA (PMID 31129395)
- [the compound co-treated with Diethylhexyl Phthalate co-treated with Dibutyl Phthalate] affects the methylation of RT1-A2 promoter (PMID 23359474)
- [the compound co-treated with Diethylhexyl Phthalate co-treated with Dibutyl Phthalate] affects the methylation of RT1-CE7 promoter (PMID 23359474)
- [the compound co-treated with bisphenol F co-treated with bisphenol S] results in decreased expression of RT1-DOA mRNA (PMID 36041667)
- [the compound co-treated with tributyltin] results in decreased expression of RT1-M1-2 mRNA (PMID 31129395)
- [the compound co-treated with bisphenol F co-treated with bisphenol S] results in decreased expression of RTL5 mRNA (PMID 36041667)
- [the compound co-treated with bisphenol F co-treated with bisphenol S] results in decreased expression of RTN2 mRNA (PMID 36041667)
- [the compound co-treated with bisphenol F co-treated with bisphenol S] results in decreased expression of RTN3 mRNA (PMID 36041667)
- [the compound co-treated with bisphenol F co-treated with bisphenol S] results in decreased expression of RTN4R mRNA (PMID 36041667)
- [the compound co-treated with Testosterone] results in increased expression of RTP2 mRNA (PMID 26496021)
- TGFB1 protein inhibits the reaction [the compound results in decreased expression of RUNX2 mRNA] (PMID 34097993)
- [the compound co-treated with bisphenol F co-treated with bisphenol S] results in decreased expression of RWDD2A mRNA (PMID 36041667)
- [the compound co-treated with Estradiol] results in decreased expression of RXRA mRNA (PMID 26496021)
- [the compound co-treated with tributyltin] results in increased expression of RXRA protein (PMID 31129395)
- [the compound co-treated with tributyltin] results in increased expression of RXRB protein (PMID 31129395)
- [the compound co-treated with Genistein] results in increased methylation of RXRG gene (PMID 28505145)
- [the compound co-treated with tributyltin] results in increased expression of RXRG protein (PMID 31129395)
- [the compound co-treated with bisphenol F co-treated with bisphenol S] results in increased expression of S100A1 mRNA (PMID 36041667)
- [the compound co-treated with Estradiol] results in increased expression of S100A10 mRNA (PMID 26496021)
- [Fructose co-treated with the compound] results in increased expression of S100A11 protein (PMID 26930160)
- [the compound co-treated with Estradiol] results in increased expression of S100A4 mRNA (PMID 26496021)
- Fulvestrant inhibits the reaction [the compound results in increased expression of S100G mRNA] (PMID 17504770)
- Fulvestrant inhibits the reaction [the compound results in increased expression of S100G protein] (PMID 23211298)
- [isobutylparaben co-treated with the compound] results in increased expression of S100G mRNA (PMID 23211298)
- [isobutylparaben co-treated with the compound] results in increased expression of S100G protein (PMID 23211298)
- [the compound co-treated with bisphenol F co-treated with bisphenol S] results in decreased expression of SAFB mRNA (PMID 36041667)
- [the compound co-treated with bisphenol F co-treated with bisphenol S] results in decreased expression of SAMD9 mRNA (PMID 36041667)
- [the compound co-treated with tributyltin] results in increased expression of SAMT3 mRNA (PMID 31129395)
- [the compound co-treated with bisphenol F co-treated with bisphenol S] results in increased expression of SAP30L mRNA (PMID 36041667)
- [the compound co-treated with bisphenol F co-treated with bisphenol S] results in decreased expression of SARAF mRNA (PMID 36041667)
- [the compound co-treated with Estradiol] results in decreased expression of SARS1 mRNA (PMID 26496021)
- [the compound co-treated with tributyltin] results in increased expression of SASS6 mRNA (PMID 31129395)

Compound: bisphenol A (MeSH C006780)
